Simplified scheme of carbon assimilation cycles in Methylobacterium (modified from reference )
Production of the Chiral Compound (R)-3-Hydroxybutyrate by a Genetically Engineered Methylotrophic Bacterium . Tina Hölscher, et al. Appl Environ Microbiol. 2010 Aug;76(16):5585-5591. PMC2918973, F1

Simplified scheme of carbon assimilation cycles in Methylobacterium (modified from reference ). Reactions of the PHB cycle are given in detail. PHB cycle enzymes are as follows: 1, β-ketothiolase; 2, NADPH-linked acetoacetyl-CoA reductase; 3, PHB synthase; 4, PHB depolymerase; 5, R-3HB dehydrogenase; 6, acetoacetate-succinyl-CoA transferase. Lipoic acid-dependent enzymes are as follows: 7, pyruvate dehydrogenase; 8, α-ketoglutarate dehydrogenase. Enzymes of the proposed alternative R-3HB utilization pathway are as follows: 9, acyl-CoA synthetase (putative enzyme [dotted line]); 10, (R)-specific enoyl-CoA hydratase.
